MIBiG BGC0001494: acinetodin

Organism: Acinetobacter gyllenbergii CIP 110306 (NCBI taxon 1217657)
Biosynthetic class: ribosomal, RiPP (RiPP type Lasso peptide; peptidases F957_01367; precursor peptide aciA, core GGKGPIFETWVTEGNYYG; other crosslink between residues 33 and 40 (isopeptide bond with threaded tail))
Locus: ATGG01000011.1, positions 239953-245137
Annotation: completeness unknown, quality questionable, entry retired (validation failed).

Compounds
- acinetodin: C92H125N21O27, 1955.9054 Da; moieties threaded [1]rotaxane; SMILES CCC(C)C1NC(=O)C2CCCN2C(=O)CNC(=O)C(CCCCN)NC(=O)CNC(=O)CNC(=O)CCC(C(=O)NC(C(=O)NC(CC2=C[NH]C3=CC=CC=C23)C(=O)NC(C(=O)NC(C(=O)NC(CCC(=O)O)C(=O)NCC(=O)NC(CC(N)=O)C(=O)NC(CC2=CC=C(O)C=C2)C(=O)NC(CC2=CC=C(O)C=C2)C(=O)NCC(=O)O)C(C)O)C(C)C)C(C)O)NC(=O)C(CC2=CC=CC=C2)NC1=O; bioactivity: inhibitor at 25.0 micromolar; structure evidence: NMR [doi:10.1021/acschembio.6b01154]; database ids npatlas:NPA028369

Genes, in cluster order
- aciD (F957_01365, EPF88078.1; 552 aa, - strand): ABC-transporter. predicted role: transport
- aciC (F957_01366, EPF88079.1; 560 aa, - strand): Lasso peptide cyclase. predicted role: biosynthetic; domains mcjC, Asn_synthase
- F957_01367 (EPF88080.1; 219 aa, - strand): protease. predicted role: biosynthetic; domains PF13471, Lasso_Fused_RRE
- aciA (F957_01368, EPF88081.1; 50 aa, - strand): Precursor peptide
- F957_01369 (EPF88082.1; 78 aa, + strand): hypothetical protein

References: PMID 28106375, doi:10.1021/acschembio.6b01154